Curated chemical-gene interactions, Comparative Toxicogenomics Database
Organism: Cricetinae

Interactions in context:
- Oxypurinol inhibits the reaction [XDH protein results in increased reduction of the compound] (PMID 15932950)
- XDH protein results in increased reduction of the compound (PMID 15932950)

Compound: 2-hydroxypyrimidine (MeSH C041345)
